# C1b-C2b:*-*:C1b+C2b-C2b+C1c; C1b-C2b:*-*:C1b+C2c-C2b+C2c; C1x-C1y:*-O1a:C1x+C1x-C1x+C1x; C2b-C1c:*-O1a:C1b+C2c-C2b+C1d; C2c-C1d:*-O1a:C1a+C1a+C2b-C1a+C1a+C1c
KEGG reaction class RC01967 (atom-type changes at the reaction centre, the different atoms and the matched atoms)

Substrate-product pairs:
gamma-Carotene / Myxol

Reactions:
gamma-Carotene <=> Myxol (R07548)
